Data on one enzyme class from the literature (BRENDA)
Reaction: SENP5 additional information efficiently removes SUMO-2 and SUMO-3 than SUMO-1 from SUMO-modified target such as Ran GTPase-activating protein 1. Catalyzes desumoylation of mitochondrial fission GTPase DRP1.

Natural substrates and products:
- (SUMO-1)-mitochondrial fission GTPase DRP1 congugate + H2O -> SUMO-1 + mitochondrial fission GTPase DRP1; Homo sapiens [Zunino 2009]
- (SUMO-1)-mitochondrial fission GTPase DRP1 congugate + H2O -> SUMO-1 + mitochondrial fission GTPase DRP1 (SENP5 catalyzes the cleavage of SUMO1 from a number of mitochondrial substrates. SENP5 is a new regulator of SUMO1 proteolysis from mitochondrial targets, impacting mitochondrial morphology and metabolism); Homo sapiens [Zunino 2007]
- SUMOylated dynamin related protein + H2O -> dynamin related protein + SUMO; Homo sapiens [BRENDA reference 732349]

Substrates and products:
- (SUMO-1)-mitochondrial fission GTPase DRP1 congugate + H2O -> SUMO-1 + mitochondrial fission GTPase DRP1 (SENP5 preferentially deSUMOylates SUMO2 and SUMO3 proteins); Homo sapiens [Zunino 2007]
- (SUMO-1)-Ran GTPase-activating protein 1 conjugate + H2O -> SUMO-1 + Ran GTPase-activating protein 1 (SENP5 more efficiently removes SUMO-2 and SUMO-3 than SUMO-1 from SUMO-modified Ran GTPase-activating protein 1 conjugate); Homo sapiens [Di Bacco 2006]
- (SUMO-2)-Ran GTPase-activating protein 1 conjugate + H2O -> SUMO-2 + Ran GTPase-activating protein 1 (SENP5 more efficiently removes SUMO-2 and SUMO-3 than SUMO-1 from SUMO-modified Ran GTPase-activating protein 1 conjugate); Homo sapiens [Di Bacco 2006]
- (SUMO-3)-Ran GTPase-activating protein 1 conjugate + H2O -> SUMO-3 + Ran GTPase-activating protein 1 (SENP5 more efficiently removes SUMO-2 and SUMO-3 than SUMO-1 from SUMO-modified Ran GTPase-activating protein 1 conjugate); Homo sapiens [Di Bacco 2006]
- SUMO-1 precursor + H2O -> SUMO-1 + His-Ser-Thr-Val (the catalytic domain of SENP5 shows higher efficiency for processing SUMO-3 over SUMO-1 precursors in vitro); Homo sapiens [Di Bacco 2006]
- SUMO-3 precursor + H2O -> SUMO-3 + Val-Pro-Glu-Ser-Ser-Leu-Ala-Gly-His-Ser-Phe (the catalytic domain of SENP5 shows higher efficiency for processing SUMO-3 over SUMO-1 precursors in vitro); Homo sapiens [Di Bacco 2006]

Activators (+):
- B23/nucleophosmin (B23/nucleophosmin physically interacts with SENP3 and SENP5 and regulates their abundance. It thus plays a critical role in controlling the profile of SUMO conjugates within nucleoli through SENP3 and SENP5); Homo sapiens [Yun 2008]

Function:
- malfunction (SENP5 enzyme overexpression leads to cardiac dysfunction, accompanied by decreased cardiomyocyte proliferation and elevated apoptosis, overview. Transgenic SENP5-hearts, that are larger than wild-type, unveil a decrease in SUMO attachment to dynamin related protein (Drp1), a factor critical for mitochondrial fission, phenotype, overview); Homo sapiens [BRENDA reference 732349]
- malfunction (knockdown of SENP5 leads to an increase in cells with more than one nucleus or aberrant nuclear structure consistent with defects in mitosis and cytokinesis); Homo sapiens [Di Bacco 2006]
- malfunction (silencing of SENP5 results in a fragmented and altered morphology); Homo sapiens [Zunino 2007]
- metabolism (SUMO conjugation is a dynamic posttranslational modification that can be readily reversed by the activity of sentrin-specific proteases (SENPs). Elevated expression of SENP5 in the failing human hearts, development of cardiomyopathy, overview); Homo sapiens [BRENDA reference 732349]
- physiological function (SENP5 is a regulator of SUMO1 proteolysis from mitochondrial targets. SENP5 is required to maintain normal mitochondrial morphology and to control intracellular levels of reactive oxygen species. SENP5 expression affects the mitochondrial morphology by increasing the number of cells with elongated tubules); Homo sapiens [Zunino 2007]
- physiological function (SENP5 is essential in mitosis and/or cytokinesis); Homo sapiens [Ding 2008]
- physiological function (SENP5 is required for cell division. SENP5 has nonredundant functions in vivo, likely due to distinct substrate specificities in SUMO maturation and deconjugation that are regulated by both the catalytic and noncatalytic domains of the enzyme); Homo sapiens [Di Bacco 2006]
- physiological function (SUMO isopeptidase SENP5 induces apoptosis and cardiomyopathy, which represents a major health issue and is a leading cause of heart failure. Significant increase in the level of enzyme SEN,P5 in human idiopathic failing hearts); Homo sapiens [BRENDA reference 732349]
- physiological function (Senp5 is significantly repressed in clinical acute myeloid leukemia when compared to healthy neutrophil samples. SENP5 expression is induced during neutrophil differentiation of acute myeloid leukemia cells, and knocking down SENP5 results in significantly attenuated neutrophil differentiation); Homo sapiens [Federzoni 2015]

Localisation:
- cytoplasm (SENP5 expression is chiefly detected in the cytoplasm of tumor cells and in the cytoplasm and/or nucleus of normal epithelium cells); Homo sapiens [Ding 2008]
- cytosol; Homo sapiens [Zunino 2007]
- cytosol (in interphase, SenP5 resides primarily within the nucleoli, in addition to a cytosolic pool. Relocalization of SenP5 from the nucleoli to the mitochondrial surface at G2/M transition prior to nuclear envelope breakdown); Homo sapiens [Zunino 2009]
- mitochondrion (in interphase, SenP5 resides primarily within the nucleoli, in addition to a cytosolic pool. Relocalization of SenP5 from the nucleoli to the mitochondrial surface at G2/M transition prior to nuclear envelope breakdown. Transition of SenP5 to the mitochondria plays an important role in mitochondrial fragmentation during mitosis); Homo sapiens [Zunino 2009]
- nucleolus (SENP5 expression is chiefly detected in the cytoplasm of tumor cells and in the cytoplasm and/or nucleus of normal epithelium cells); Homo sapiens [Ding 2008]
- nucleolus (SENP5 localizes within the granular component of the nucleolus, a subnucleolar compartment that contains B23/nucleophosmin); Homo sapiens [Yun 2008]
- nucleolus (in interphase, SenP5 resides primarily within the nucleoli, in addition to a cytosolic pool. Relocalization of SenP5 from the nucleoli to the mitochondrial surface at G2/M transition prior to nuclear envelope breakdown); Homo sapiens [Zunino 2009]
- nucleolus (localize predominantly to the nucleolus); Homo sapiens [Di Bacco 2006]
- nucleus; Homo sapiens [BRENDA reference 732349]

Source tissue:
- heart (significant increase in the level of enzyme SENP5 in human idiopathic failing hearts); Homo sapiens [BRENDA reference 732349]
- neutrophil; Homo sapiens [Federzoni 2015]
- oral squamous cell carcinoma cell (the SENP5 expression status is associated with differentiation of oral squamous cell carcinoma and not with any other clinicopathological parameters); Homo sapiens [Ding 2008]

Variants:
- C713S (no isopeptidase activity, no desumoylation of (SUMO-1)-Ran GTPase-activating protein 1 conjugate); Homo sapiens [Di Bacco 2006]

Cloning:
- expression in Escherichia coli; Homo sapiens [Zunino 2007]
- transgenic overexpression of SENP5 in murine cardiomyocytes, overexpression of SENP5 leads to cardiac dysfunction, accompanied by decreased cardiomyocyte proliferation and elevated apoptosis; Homo sapiens [BRENDA reference 732349]

Application:
- medicine (Senp5 is significantly repressed in clinical acute myeloid leukemia when compared to healthy neutrophil samples); Homo sapiens [Federzoni 2015]
- medicine (the SENP5 expression status is associated with differentiation of oral squamous cell carcinoma and not with any other clinicopathological parameters. No detected correlation between SENP5 expression and the degree of epithelial dysplasia in the paracarcinoma epithelium. No expression difference between primary tumors and lymph node metastatic lesions. SENP5 expression is not associated with lymph node metastasis and cumulative survival); Homo sapiens [Ding 2008]

Enzyme: EC 3.4.22.B73: SENP5 peptidase.
Class: Hydrolases > Acting on peptide bonds (peptidases) > Cysteine endopeptidases
Synonyms: SENP5, SENP5 peptidase, sentrin/small ubiquitin-like modifier-specific protease5, SUMO isopeptidase, SUMO-specific protease 5
Protein:
- Homo sapiens [Zunino 2009, Yun 2008, Ding 2008, BRENDA reference 732349]
- SENP5 (Q96HI0); Homo sapiens [Zunino 2007, Di Bacco 2006, Federzoni 2015]
Names used:
- SENP5; Homo sapiens [Zunino 2009, Yun 2008, BRENDA reference 732349]
- SENP5 peptidase; Homo sapiens [Zunino 2007]
- SUMO isopeptidase; Homo sapiens [BRENDA reference 732349]

References:
[Zunino 2007] Zunino, R.; Schauss, A.; Rippstein, P.; Andrade-Navarro, M.; McBride, H.M. The SUMO protease SENP5 is required to maintain mitochondrial morphology and function (2007), J. Cell Sci., 120, 1178-1188.
[Di Bacco 2006] Di Bacco, A.; Ouyang, J.; Lee, H.Y.; Catic, A.; Ploegh, H.; Gill, G. The SUMO-specific protease SENP5 is required for cell division (2006), Mol. Cell. Biol., 26, 4489-4498.
[Zunino 2009] Zunino, R.; Braschi, E.; Xu, L.; McBride, H.M. Translocation of SenP5 from the nucleoli to the mitochondria modulates DRP1-dependent fission during mitosis (2009), J. Biol. Chem., 284, 17783-17795.
[Yun 2008] Yun, C.; Wang, Y.; Mukhopadhyay, D.; Backlund, P.; Kolli, N.; Yergey, A.; Wilkinson, K.D.; Dasso, M. Nucleolar protein B23/nucleophosmin regulates the vertebrate SUMO pathway through SENP3 and SENP5 proteases (2008), J. Cell Biol., 183, 589-595.
[Ding 2008] Ding, X.; Sun, J.; Wang, L.; Li, G.; Shen, Y.; Zhou, X.; Chen, W. Overexpression of SENP5 in oral squamous cell carcinoma and its association with differentiation (2008), Oncol. Rep., 20, 1041-1045.
[BRENDA reference 732349] BRENDA reference 732349 
[Federzoni 2015] Federzoni, E.A.; Gloor, S.; Jin, J.; Shan-Krauer, D.; Fey, M.F.; Torbett, B.E.; Tschan, M.P. Linking the SUMO protease SENP5 to neutrophil differentiation of AML cells (2015), Leuk. Res. Rep., 4, 32-35 .